genkwanin + reduced [NADPH--hemoprotein reductase] + O2 = scutellarein 7-methyl ether + oxidized [NADPH--hemoprotein reductase] + H2O
Rhea reaction RHEA:73427

Left side:
- genkwanin [genkwanin(1−)]: CHEBI:192700; formula C16H11O5, charge -1; SMILES COc1cc([O-])c2c(=O)cc(-c3ccc(O)cc3)oc2c1
- reduced [NADPH--hemoprotein reductase]: GENERIC:11964; reactive part FMNH2 (CHEBI:57618)
- O2 [dioxygen]: CHEBI:15379; formula O2, charge 0; SMILES O=O
Right side:
- scutellarein 7-methyl ether: CHEBI:192701; formula C16H12O6, charge 0; SMILES COc1cc2oc(-c3ccc(O)cc3)cc(=O)c2c(O)c1O
- oxidized [NADPH--hemoprotein reductase]: GENERIC:11965; reactive part FMN (CHEBI:58210)
- H2O [water]: CHEBI:15377; formula H2O, charge 0; SMILES O
Reaction SMILES (left to right): COC1=CC2=C(C(=O)C=C(C3=CC=C(O)C=C3)O2)C([O-])=C1.CC1=C(C)C=C2C(=C1)NC1=C(NC(=O)NC1=O)N2C[C@H](O)[C@H](O)[C@H](O)COP(=O)([O-])[O-].O=O>>COC1=CC2=C(C(=O)C=C(C3=CC=C(O)C=C3)O2)C(O)=C1O.CC1=C(C)C=C2C(=C1)/N=C1/C(=O)[N-]C(=O)N=C1N2C[C@H](O)[C@H](O)[C@H](O)COP(=O)([O-])[O-].[H]O[H]
Status: approved, chemically balanced.
Gene Ontology function: GO:0102532 genkwanin 6-hydroxylase activity
Cross-references: MetaCyc RXN-14748

Enzymes curated in Swiss-Prot (2 proteins, 2 organisms):
- Mentha piperita (Peppermint) (Mentha aquatica x Mentha spicata): F6H, Flavonoid-6-hydroxylase (M1KVN4; physiological direction left-to-right; experimental; PMID:23184958)
- Ocimum basilicum (Sweet basil): F6H, Flavonoid-6-hydroxylase (M1KXD0; physiological direction left-to-right; experimental; PMID:23184958)

Literature: PMID:23184958
